MNXR202431: reaction in the MetaNetX namespace

Reaction: Na(+) (MNXM27) [side 1] + hypoxanthine (MNXM732487) [side 1] = Na(+) (MNXM27) [side 2] + hypoxanthine (MNXM732487) [side 2]
Mass and charge balanced. Transport between compartments.
Compounds:
- Na(+) (MNXM27; chebi:29101), Na, charge 1, SMILES [Na+]
- hypoxanthine (MNXM732487; chebi:17368), C5H4N4O, charge 0, SMILES O=C1NC=NC2=C1NC=N2

The same reaction in each source database:
- Rhea 76279: hypoxanthine(out) + Na(+)(out) = hypoxanthine(in) + Na(+)(in)
